Mir203: innate immunity interactions
Curated in InnateDB. Organism: Mus musculus.

Mir203 interacts with Myd88 (transcriptional regulation; Mir203 rna, Myd88 rna). enzymatic study, macrophage, ascites, PMID 23522925